Curated chemical-gene interactions, Comparative Toxicogenomics Database
Organism: organism not stated

The compound results in decreased activity of protein:
- KCNA1 (PMID 22972919)

Compound: APEKTx1 peptide, Anthopleura elegantissima (MeSH C559902)
